NPHP1 (Homo sapiens): relations recorded in Comparative Toxicogenomics Database
Pathway Commons computed the links between genes from records about chemicals. Many just mean that two genes share a chemical or a treatment in the cited papers.

NPHP1 is affected by 17beta-estradiol [PMID 20823114]; 2-palmitoylglycerol [PMID 37199045]; 5-azacytidine [PMID 20823114]; CGP 52608 [PMID 28238834]; aflatoxin B1 [PMID 27153756]; aristolochic acid A [PMID 33212167]; benzo[a]pyrene [PMID 27901495]; bisphenol A [PMID 31601247]; bucladesine [PMID 20823114]; cyclosporin A [PMID 25562108]; fonofos [PMID 22847954]; fulvestrant [PMID 31601247]; medroxyprogesterone acetate [PMID 20823114]; methotrexate [PMID 24449571]; methyl methanesulfonate [PMID 23649840]; methylmercury chloride [PMID 28001369]; parathion [PMID 22847954]; sunitinib [PMID 31533062]; terbufos [PMID 22847954]; testosterone [PMID 33359661]; thimerosal [PMID 27188386]; trichostatin A [PMID 28542535]; vorinostat [PMID 27188386].
NPHP1 is in a complex with RORA.